Bardoxolone Methyl: A Comprehensive Review of Its Role as a Nrf2 Activator in Anticancer Therapeutic Applications
Bardoxolone Methyl: A Comprehensive Review of Its Role as a Nrf2 Activator in Anticancer Therapeutic Applications. Valentina Schiavoni, et al. Pharmaceuticals (Basel). 2025 Jul;18(7). PMC12298895, F3

The PI3K-Akt-mTOR pathway with autophagy and apoptosis regulation

Possible Homo sapiens genes, matched automatically to the figure's text: GSK3A, PDPK1, PTEN, MDM2, RHEB, TSC2, TSC1
